Organism: Homo sapiens
Source: iPTMnet

Substrates (phosphorylation sites) (2):
- DAXX (death domain associated protein): S668 (neXtProt); S668 (SIGNOR); PMID 12529400
- PAGE4 (PAGE family member 4): T51 (SIGNOR); S9 (UniProt); T51 (UniProt); PMID 24559171, 26242913, 23186163

Enzyme: HIPK1 (homeodomain interacting protein kinase 1)
